Discovery and Characterization of the Metallopterin-Dependent Ergothioneine Synthase from Caldithrix abyssi
Discovery and Characterization of the Metallopterin-Dependent Ergothioneine Synthase from Caldithrix abyssi. Mariia A. Beliaeva, et al. JACS Au. 2022 Sep 26;2(9):2098-2107. PMC9516567, F1

Three biosynthetic strategies for the sulfurization of Nα-trimethylhistidine (TMH) that emerged through convergent evolution. (i) O2-dependent sulfurization by sulfoxide synthase EgtB; (ii) O2-independent pathway catalyzed by ergothioneine synthase EanB with polysulfides as a sulfur donor; (iii) O2-independent sulfurization by a metallopterin (MPT)-dependent ergothioneine synthase MES that uses cysteine as a sulfur donor (red).
